Relations of Homo sapiens 1,4-benzoquinone in Comparative Toxicogenomics Database, through Pathway Commons

1,4-benzoquinone is produced from hydroquinone.